Organism: Homo sapiens

Regulation collected from pathway and interaction resources:
1. NHERF1 (Na(+)/H(+) exchange regulatory cofactor NHE-RF1) acts on [this gene product] [DOMINO, HPRD, LMPID, Lit-BM-17, PDZBase, SPIKE; PMID 9671706]
2. 5957 acts on [this gene product] [Guide2Pharma; PMID 12391289, 9154346]
3. 6022 acts on [this gene product] [Guide2Pharma; PMID 12391289, 9154346]
4. Binding partners, no direction known: ADORA1 [HPRD, SPIKE; PMID 11390975, 16713569]

Intercellular roles and location: cell surface, extracellular, intracellular, plasma membrane, plasma membrane transmembrane, receptor, transmembrane

Target: P2RY1
Identifier: P47900
Protein name: P2Y purinoceptor 1